# Lumateperone (USAN/INN)
KEGG drug D11169

Properties
  Formula: C24H28FN3O
  Exact mass: 393.2216
  Mol weight: 393.50

Efficacy
  Antipsychotic

Targets
  HTR2A
  DRD2

Pathways of the targets
  Neuroactive ligand-receptor interaction (hsa04080)
  Serotonergic synapse (hsa04726)
  Dopaminergic synapse (hsa04728)

Classification
  Anatomical Therapeutic Chemical (ATC) classification > N NERVOUS SYSTEM > N05 PSYCHOLEPTICS > N05A ANTIPSYCHOTICS > N05AD Butyrophenone derivatives > N05AD10 Lumateperone
  Target-based classification of drugs > G Protein-coupled receptors > Rhodopsin family > Dopamine > DRD2
  Target-based classification of drugs > G Protein-coupled receptors > Rhodopsin family > Serotonin > HTR2A

Comment
  Treatment of schizophrenia, bipolar disorder and behavioral and sleep disturbances
  ATC code: N05AD10
  Chemical structure group: DG02937
  Product (DG02937): D11170<US>

Cross-references
  CAS: 313368-91-1
  PubChem: 376219093
  PDB-CCD: 92S[PDBj]
